# LILRA4
Organism: Homo sapiens
Identifier: P59901
Protein name: Leukocyte immunoglobulin-like receptor subfamily A member 4

Regulation collected from pathway and interaction resources:
BST2 (Bone marrow stromal antigen 2) acts on LILRA4 [CellPhoneDB, CellTalkDB, ICELLNET, LRdb, Lit-BM-17, connectomeDB2020; PMID 19564354, 20193018]

Intercellular roles and location: adhesion, cell adhesion, cell surface, intracellular, plasma membrane, plasma membrane transmembrane, receptor, transmembrane, transmembrane predicted